di-2-pyridylketone-4,4-dimethyl-3-thiosemicarbazone
Homo sapiens, Comparative Toxicogenomics Database, MeSH C539263

Di-2-pyridylketone-4,4-dimethyl-3-thiosemicarbazone results in increased expression of protein:
- CASP4, NDRG1 (PMID 24532803)
- MAP1LC3B, SQSTM1 (PMID 25301941)

Di-2-pyridylketone-4,4-dimethyl-3-thiosemicarbazone affects the expression of protein:
- BCL2 (PMID 24532803)
- H2AX (PMID 25130544)

Di-2-pyridylketone-4,4-dimethyl-3-thiosemicarbazone results in increased expression of protein modified form:
- CASP3, PARP1 (PMID 24532803)

Di-2-pyridylketone-4,4-dimethyl-3-thiosemicarbazone results in increased phosphorylation of protein:
- EIF2AK3, EIF2S1 (PMID 24532803)

Di-2-pyridylketone-4,4-dimethyl-3-thiosemicarbazone results in decreased expression of mRNA:
- CDKN3 (PMID 38825053)

Di-2-pyridylketone-4,4-dimethyl-3-thiosemicarbazone results in increased expression of mRNA:
- SQSTM1 (PMID 25301941)

Interactions in context:
- ATG5 mutant form inhibits the reaction [di-2-pyridylketone-4,4-dimethyl-3-thiosemicarbazone results in increased expression of MAP1LC3B protein] (PMID 25301941)
- BECN1 mutant form inhibits the reaction [di-2-pyridylketone-4,4-dimethyl-3-thiosemicarbazone results in increased expression of MAP1LC3B protein] (PMID 25301941)
- [Copper co-treated with di-2-pyridylketone-4,4-dimethyl-3-thiosemicarbazone] results in increased cleavage of BID protein (PMID 21750178)
- NDRG1 protein promotes the reaction [di-2-pyridylketone-4,4-dimethyl-3-thiosemicarbazone results in increased expression of CASP3 protein modified form] (PMID 24532803)
- NDRG1 protein promotes the reaction [di-2-pyridylketone-4,4-dimethyl-3-thiosemicarbazone results in increased expression of CASP4 protein] (PMID 24532803)
- EIF2AK3 protein promotes the reaction [di-2-pyridylketone-4,4-dimethyl-3-thiosemicarbazone results in increased phosphorylation of EIF2S1 protein] (PMID 24532803)
- NDRG1 protein inhibits the reaction [di-2-pyridylketone-4,4-dimethyl-3-thiosemicarbazone results in increased phosphorylation of EIF2AK3 protein] (PMID 24532803)
- NDRG1 protein inhibits the reaction [di-2-pyridylketone-4,4-dimethyl-3-thiosemicarbazone results in increased phosphorylation of EIF2S1 protein] (PMID 24532803)
- Acetylcysteine inhibits the reaction [di-2-pyridylketone-4,4-dimethyl-3-thiosemicarbazone promotes the reaction [bafilomycin A1 results in increased expression of MAP1LC3B protein]] (PMID 25301941)
- Copper promotes the reaction [di-2-pyridylketone-4,4-dimethyl-3-thiosemicarbazone results in increased expression of MAP1LC3B protein] (PMID 25301941)
- [di-2-pyridylketone-4,4-dimethyl-3-thiosemicarbazone co-treated with bafilomycin A1] results in increased expression of MAP1LC3B mRNA (PMID 25301941)
- di-2-pyridylketone-4,4-dimethyl-3-thiosemicarbazone promotes the reaction [bafilomycin A1 results in increased expression of MAP1LC3B protein] (PMID 25301941)
- Iron affects the reaction [di-2-pyridylketone-4,4-dimethyl-3-thiosemicarbazone results in increased expression of MAP1LC3B protein] (PMID 25301941)
- [di-2-pyridylketone-4,4-dimethyl-3-thiosemicarbazone binds to Iron] which results in increased expression of NDRG1 protein (PMID 24532803)
- NDRG1 protein promotes the reaction [di-2-pyridylketone-4,4-dimethyl-3-thiosemicarbazone results in increased expression of PARP1 protein modified form] (PMID 24532803)
- NDRG1 protein results in decreased susceptibility to di-2-pyridylketone-4,4-dimethyl-3-thiosemicarbazone (PMID 24532803)
- NDRG1 protein results in decreased susceptibility to [di-2-pyridylketone-4,4-dimethyl-3-thiosemicarbazone binds to Copper] (PMID 24532803)
- NDRG1 protein results in decreased susceptibility to [di-2-pyridylketone-4,4-dimethyl-3-thiosemicarbazone binds to Iron] (PMID 24532803)
- NDRG1 protein results in decreased susceptibility to [di-2-pyridylketone-4,4-dimethyl-3-thiosemicarbazone co-treated with bafilomycin A1] (PMID 24532803)
- Acetylcysteine inhibits the reaction [di-2-pyridylketone-4,4-dimethyl-3-thiosemicarbazone results in increased expression of SQSTM1 protein] (PMID 25301941)
- Dactinomycin inhibits the reaction [di-2-pyridylketone-4,4-dimethyl-3-thiosemicarbazone results in increased expression of SQSTM1 mRNA] (PMID 25301941)
- Iron affects the reaction [di-2-pyridylketone-4,4-dimethyl-3-thiosemicarbazone results in increased expression of SQSTM1 protein] (PMID 25301941)

Effects on cell and tissue processes:
- ATG5 mutant form affects the reaction [di-2-pyridylketone-4,4-dimethyl-3-thiosemicarbazone results in increased apoptotic process], in MCF-7 Cells (PMID 25301941)
- BECN1 mutant form affects the reaction [di-2-pyridylketone-4,4-dimethyl-3-thiosemicarbazone results in increased apoptotic process], in MCF-7 Cells (PMID 25301941)
- di-2-pyridylketone-4,4-dimethyl-3-thiosemicarbazone promotes the reaction [CDKN3 protein results in decreased apoptotic process], in Kidney, Cell Line, Tumor (PMID 38825053)
- di-2-pyridylketone-4,4-dimethyl-3-thiosemicarbazone results in increased apoptotic process, in MCF-7 Cells (PMID 25301941)
- di-2-pyridylketone-4,4-dimethyl-3-thiosemicarbazone results in increased apoptotic process, in Kidney, Cell Line, Tumor (PMID 38825053)
- di-2-pyridylketone-4,4-dimethyl-3-thiosemicarbazone inhibits the reaction [CDKN3 protein results in increased cell chemotaxis], in Kidney, Cell Line, Tumor (PMID 38825053)
- di-2-pyridylketone-4,4-dimethyl-3-thiosemicarbazone results in decreased cell chemotaxis, in Kidney, Cell Line, Tumor (PMID 38825053)
- Acetylcysteine inhibits the reaction [di-2-pyridylketone-4,4-dimethyl-3-thiosemicarbazone results in increased cell death], in MCF-7 Cells (PMID 25130544)
- Cobalt inhibits the reaction [di-2-pyridylketone-4,4-dimethyl-3-thiosemicarbazone results in increased cell death], in MCF-7 Cells (PMID 25130544)
- Copper inhibits the reaction [di-2-pyridylketone-4,4-dimethyl-3-thiosemicarbazone results in increased cell death], in MCF-7 Cells (PMID 25130544)
- di-2-pyridylketone-4,4-dimethyl-3-thiosemicarbazone results in increased cell death, in MCF-7 Cells (PMID 25130544)
- Dithiothreitol inhibits the reaction [di-2-pyridylketone-4,4-dimethyl-3-thiosemicarbazone results in increased cell death], in MCF-7 Cells (PMID 25130544)
- Iron inhibits the reaction [di-2-pyridylketone-4,4-dimethyl-3-thiosemicarbazone results in increased cell death], in MCF-7 Cells (PMID 25130544)
- Nickel inhibits the reaction [di-2-pyridylketone-4,4-dimethyl-3-thiosemicarbazone results in increased cell death], in MCF-7 Cells (PMID 25130544)
- thioglycerol inhibits the reaction [di-2-pyridylketone-4,4-dimethyl-3-thiosemicarbazone results in increased cell death], in MCF-7 Cells (PMID 25130544)
- Zinc inhibits the reaction [di-2-pyridylketone-4,4-dimethyl-3-thiosemicarbazone results in increased cell death], in MCF-7 Cells (PMID 25130544)
- Acetylcysteine inhibits the reaction [[Copper co-treated with di-2-pyridylketone-4,4-dimethyl-3-thiosemicarbazone] results in decreased cell population proliferation], in Brain, Cell Line, Tumor (PMID 21750178)
- Acetylcysteine inhibits the reaction [di-2-pyridylketone-4,4-dimethyl-3-thiosemicarbazone results in decreased cell population proliferation], in HL-60 Cells (PMID 25130544)
- ATG5 mutant form inhibits the reaction [di-2-pyridylketone-4,4-dimethyl-3-thiosemicarbazone results in decreased cell population proliferation], in MCF-7 Cells (PMID 25301941)
- BECN1 mutant form inhibits the reaction [di-2-pyridylketone-4,4-dimethyl-3-thiosemicarbazone results in decreased cell population proliferation], in MCF-7 Cells (PMID 25301941)
- Buthionine Sulfoximine promotes the reaction [di-2-pyridylketone-4,4-dimethyl-3-thiosemicarbazone affects cell population proliferation], in Brain, Cell Line, Tumor (PMID 21750178)
- Buthionine Sulfoximine promotes the reaction [[Iron co-treated with di-2-pyridylketone-4,4-dimethyl-3-thiosemicarbazone] affects cell population proliferation], in Brain, Cell Line, Tumor (PMID 21750178)
- Cobalt inhibits the reaction [di-2-pyridylketone-4,4-dimethyl-3-thiosemicarbazone results in decreased cell population proliferation], in HL-60 Cells (PMID 25130544)
- [Copper co-treated with di-2-pyridylketone-4,4-dimethyl-3-thiosemicarbazone] results in decreased cell population proliferation, in Brain, Cell Line, Tumor (PMID 21750178)
- Copper promotes the reaction [di-2-pyridylketone-4,4-dimethyl-3-thiosemicarbazone analog results in decreased cell population proliferation], in HL-60 Cells (PMID 25130544)
- Copper promotes the reaction [di-2-pyridylketone-4,4-dimethyl-3-thiosemicarbazone results in decreased cell population proliferation], in HL-60 Cells (PMID 25130544)
- di-2-pyridylketone-4,4-dimethyl-3-thiosemicarbazone affects cell population proliferation, in Brain, Cell Line, Tumor (PMID 21750178)
- di-2-pyridylketone-4,4-dimethyl-3-thiosemicarbazone analog results in decreased cell population proliferation, in HL-60 Cells (PMID 25130544)
- di-2-pyridylketone-4,4-dimethyl-3-thiosemicarbazone inhibits the reaction [CDKN3 protein results in increased cell population proliferation], in Kidney, Cell Line, Tumor (PMID 38825053)
- di-2-pyridylketone-4,4-dimethyl-3-thiosemicarbazone results in decreased cell population proliferation, in HL-60 Cells (PMID 25130544)
- di-2-pyridylketone-4,4-dimethyl-3-thiosemicarbazone results in decreased cell population proliferation, in MCF-7 Cells (PMID 25130544, 25301941)
- di-2-pyridylketone-4,4-dimethyl-3-thiosemicarbazone results in decreased cell population proliferation, in Kidney, Cell Line, Tumor (PMID 38825053)
- Dithiothreitol inhibits the reaction [di-2-pyridylketone-4,4-dimethyl-3-thiosemicarbazone results in decreased cell population proliferation], in HL-60 Cells (PMID 25130544)
- [Iron co-treated with di-2-pyridylketone-4,4-dimethyl-3-thiosemicarbazone] affects cell population proliferation, in Brain, Cell Line, Tumor (PMID 21750178)
- Iron inhibits the reaction [di-2-pyridylketone-4,4-dimethyl-3-thiosemicarbazone results in decreased cell population proliferation], in HL-60 Cells (PMID 25130544)
- Nickel inhibits the reaction [di-2-pyridylketone-4,4-dimethyl-3-thiosemicarbazone results in decreased cell population proliferation], in HL-60 Cells (PMID 25130544)
- thioglycerol inhibits the reaction [di-2-pyridylketone-4,4-dimethyl-3-thiosemicarbazone results in decreased cell population proliferation], in HL-60 Cells (PMID 25130544)
- Zinc inhibits the reaction [di-2-pyridylketone-4,4-dimethyl-3-thiosemicarbazone results in decreased cell population proliferation], in HL-60 Cells (PMID 25130544)
- di-2-pyridylketone-4,4-dimethyl-3-thiosemicarbazone inhibits the reaction [CDKN3 protein results in increased cellular metabolic process], in Kidney, Cell Line, Tumor (PMID 38825053)
- di-2-pyridylketone-4,4-dimethyl-3-thiosemicarbazone results in decreased cellular metabolic process, in Kidney, Cell Line, Tumor (PMID 38825053)
- di-2-pyridylketone-4,4-dimethyl-3-thiosemicarbazone affects cellular response to DNA damage stimulus, in HL-60 Cells (PMID 25130544)
- di-2-pyridylketone-4,4-dimethyl-3-thiosemicarbazone results in decreased copper ion transport, in MCF-7 Cells (PMID 21750178)
- di-2-pyridylketone-4,4-dimethyl-3-thiosemicarbazone results in decreased copper ion transport, in Human Umbilical Vein Endothelial Cells (PMID 21750178)
- [Copper co-treated with di-2-pyridylketone-4,4-dimethyl-3-thiosemicarbazone] results in increased detection of oxidative stress, in Brain, Cell Line, Tumor (PMID 21750178)
- [Copper co-treated with di-2-pyridylketone-4,4-dimethyl-3-thiosemicarbazone] results in increased detection of oxidative stress (PMID 21750178)
- tetrathiomolybdate inhibits the reaction [[Copper co-treated with di-2-pyridylketone-4,4-dimethyl-3-thiosemicarbazone] results in increased detection of oxidative stress] (PMID 21750178)
- di-2-pyridylketone-4,4-dimethyl-3-thiosemicarbazone results in increased iron ion export across plasma membrane, in Brain, Cell Line, Tumor (PMID 21750178)
- di-2-pyridylketone-4,4-dimethyl-3-thiosemicarbazone results in increased iron ion export across plasma membrane, in MCF-7 Cells (PMID 21750178)
- di-2-pyridylketone-4,4-dimethyl-3-thiosemicarbazone results in increased iron ion export across plasma membrane, in Human Umbilical Vein Endothelial Cells (PMID 21750178)
- Acetylcysteine inhibits the reaction [[Copper co-treated with di-2-pyridylketone-4,4-dimethyl-3-thiosemicarbazone] results in decreased lysosome organization], in Brain, Cell Line, Tumor (PMID 21750178)
- Buthionine Sulfoximine affects the reaction [[Copper co-treated with di-2-pyridylketone-4,4-dimethyl-3-thiosemicarbazone] results in decreased lysosome organization], in Brain, Cell Line, Tumor (PMID 21750178)
- [Copper co-treated with di-2-pyridylketone-4,4-dimethyl-3-thiosemicarbazone] results in decreased lysosome organization, in Brain, Cell Line, Tumor (PMID 21750178)
- di-2-pyridylketone-4,4-dimethyl-3-thiosemicarbazone results in increased positive regulation of apoptotic process, in Pancreas, Cell Line, Tumor (PMID 24532803)
- NDRG1 protein promotes the reaction [di-2-pyridylketone-4,4-dimethyl-3-thiosemicarbazone results in increased positive regulation of apoptotic process], in Pancreas, Cell Line, Tumor (PMID 24532803)
- di-2-pyridylketone-4,4-dimethyl-3-thiosemicarbazone results in increased positive regulation of autophagosome assembly, in Pancreas, Cell Line, Tumor (PMID 24532803)
- NDRG1 protein inhibits the reaction [di-2-pyridylketone-4,4-dimethyl-3-thiosemicarbazone results in increased positive regulation of autophagosome assembly], in Pancreas, Cell Line, Tumor (PMID 24532803)
- Acetylcysteine inhibits the reaction [di-2-pyridylketone-4,4-dimethyl-3-thiosemicarbazone results in increased positive regulation of autophagy], in Pancreas, Cell Line, Tumor (PMID 24532803)
- [di-2-pyridylketone-4,4-dimethyl-3-thiosemicarbazone binds to Copper] which results in increased positive regulation of autophagy, in Pancreas, Cell Line, Tumor (PMID 24532803)
- [di-2-pyridylketone-4,4-dimethyl-3-thiosemicarbazone binds to Iron] which results in increased positive regulation of autophagy, in Pancreas, Cell Line, Tumor (PMID 24532803)
- di-2-pyridylketone-4,4-dimethyl-3-thiosemicarbazone results in increased positive regulation of autophagy, in HCT116 Cells (PMID 24532803)
- di-2-pyridylketone-4,4-dimethyl-3-thiosemicarbazone results in increased positive regulation of autophagy, in Prostate, Cell Line, Tumor (PMID 24532803)
- EIF2AK3 protein promotes the reaction [di-2-pyridylketone-4,4-dimethyl-3-thiosemicarbazone results in increased positive regulation of autophagy], in Pancreas, Cell Line, Tumor (PMID 24532803)
- NDRG1 protein inhibits the reaction [[di-2-pyridylketone-4,4-dimethyl-3-thiosemicarbazone binds to Copper] which results in increased positive regulation of autophagy], in Pancreas, Cell Line, Tumor (PMID 24532803)
- NDRG1 protein inhibits the reaction [[di-2-pyridylketone-4,4-dimethyl-3-thiosemicarbazone binds to Iron] which results in increased positive regulation of autophagy], in Pancreas, Cell Line, Tumor (PMID 24532803)
- NDRG1 protein inhibits the reaction [di-2-pyridylketone-4,4-dimethyl-3-thiosemicarbazone results in increased positive regulation of autophagy], in HCT116 Cells (PMID 24532803)
- NDRG1 protein inhibits the reaction [di-2-pyridylketone-4,4-dimethyl-3-thiosemicarbazone results in increased positive regulation of autophagy], in Prostate, Cell Line, Tumor (PMID 24532803)
- di-2-pyridylketone-4,4-dimethyl-3-thiosemicarbazone results in increased positive regulation of autophagy in response to ER overload, in Pancreas, Cell Line, Tumor (PMID 24532803)
- NDRG1 protein inhibits the reaction [di-2-pyridylketone-4,4-dimethyl-3-thiosemicarbazone results in increased positive regulation of autophagy in response to ER overload], in Pancreas, Cell Line, Tumor (PMID 24532803)
- di-2-pyridylketone-4,4-dimethyl-3-thiosemicarbazone inhibits the reaction [CDKN3 protein results in increased wound healing, spreading of cells], in Kidney, Cell Line, Tumor (PMID 38825053)
- di-2-pyridylketone-4,4-dimethyl-3-thiosemicarbazone results in decreased wound healing, spreading of cells, in Kidney, Cell Line, Tumor (PMID 38825053)
